Relations of Homo sapiens P(1),P(4)-bis(5'-adenosyl) tetraphosphate(4-) in Recon X, through Pathway Commons
The pairs below are inferred automatically from reactions and complexes. Any citations are for those, not for the pair itself.

P(1),P(4)-bis(5'-adenosyl) tetraphosphate(4-) is used to produce ATP(4-) [PMID 7767787, 9479504]; adenosine 5'-monophosphate [PMID 7767787, 9479504].